Organism: Homo sapiens
Category: Metabolite Pathway / Drug Action

## Description
Ribostamycin is a broad-spectrum antibiotic on the list of WHO critical antimicrobials for human medicine. This drug is in the aminoglycosides antibiotic family. This is isolated from the bacteria called Streptomyces ribosidificus. Ribostamycin works by binding to the bacterial 30S ribosomal subunit, inhibiting the translocation of the peptidyl-tRNA from the A-site to the P-site and also causing misreading of mRNA. With this binding, the bacteria are unable to synthesize vital proteins for its growth. However, their exact mechanism of action is not fully known.

## Genes in the diagram
rpsL

## Compounds and other labels in the diagram
Acceptor; Bacterial Ribosome; Protein; Ribosome; Ribostamycin

## References
PMID 29126136, PMID 924894, PMID 28685903

Pathway: Ribostamycin Action Pathway (SMP0126289, PW127878)